Chenodeoxycholic Acid (part 3 of 11)
Homo sapiens, Comparative Toxicogenomics Database, MeSH D002635

- [Glycochenodeoxycholic Acid co-treated with Deoxycholic Acid co-treated with Chenodeoxycholic Acid co-treated with Glycodeoxycholic Acid co-treated with Glycocholic Acid] results in decreased expression of C4BPA mRNA (PMID 34589561)
- [Triclosan co-treated with Glycochenodeoxycholic Acid co-treated with Deoxycholic Acid co-treated with Chenodeoxycholic Acid co-treated with Glycodeoxycholic Acid co-treated with Glycocholic Acid] results in decreased expression of C4BPA mRNA (PMID 34589561)
- [6-hydroxy-5-((p- sulfophenyl)azo)-2-naphthalenesulfonic acid disodium salt co-treated with Glycochenodeoxycholic Acid co-treated with Deoxycholic Acid co-treated with Chenodeoxycholic Acid co-treated with Glycodeoxycholic Acid co-treated with Glycocholic Acid] results in decreased expression of C9 mRNA (PMID 34589561)
- [Glycochenodeoxycholic Acid co-treated with Deoxycholic Acid co-treated with Chenodeoxycholic Acid co-treated with Glycodeoxycholic Acid co-treated with Glycocholic Acid] results in decreased expression of C9 mRNA (PMID 34589561)
- [Triclosan co-treated with Glycochenodeoxycholic Acid co-treated with Deoxycholic Acid co-treated with Chenodeoxycholic Acid co-treated with Glycodeoxycholic Acid co-treated with Glycocholic Acid] results in decreased expression of C9 mRNA (PMID 34589561)
- [Glycochenodeoxycholic Acid co-treated with Deoxycholic Acid co-treated with Chenodeoxycholic Acid co-treated with Glycodeoxycholic Acid co-treated with Glycocholic Acid co-treated with 6-hydroxy-5-((p- sulfophenyl)azo)-2-naphthalenesulfonic acid disodium salt] results in decreased expression of CACNA2D1 mRNA (PMID 33819548)
- [Glycochenodeoxycholic Acid co-treated with Deoxycholic Acid co-treated with Chenodeoxycholic Acid co-treated with Glycodeoxycholic Acid co-treated with Glycocholic Acid co-treated with Acetaminophen] results in decreased expression of CACNA2D1 mRNA (PMID 33819548)
- [Glycochenodeoxycholic Acid co-treated with Deoxycholic Acid co-treated with Chenodeoxycholic Acid co-treated with Glycodeoxycholic Acid co-treated with Glycocholic Acid co-treated with Cyclosporine] results in decreased expression of CACNA2D1 mRNA (PMID 33819548)
- [Glycochenodeoxycholic Acid co-treated with Deoxycholic Acid co-treated with Chenodeoxycholic Acid co-treated with Glycodeoxycholic Acid co-treated with Glycocholic Acid co-treated with nefazodone] results in decreased expression of CACNA2D1 mRNA (PMID 33819548)
- [Tartrazine co-treated with Glycochenodeoxycholic Acid co-treated with Deoxycholic Acid co-treated with Chenodeoxycholic Acid co-treated with Glycodeoxycholic Acid co-treated with Glycocholic Acid] results in increased expression of CALB1 mRNA (PMID 34589561)
- Chenodeoxycholic Acid results in increased cleavage of and results in increased activity of CASP3 protein (PMID 19054763)
- [Chenodeoxycholic Acid co-treated with ursodoxicoltaurine] results in increased activity of CASP9 protein (PMID 14976352)
- Chenodeoxycholic Acid results in increased cleavage of and results in increased activity of CASP9 protein (PMID 19054763)
- [Atazanavir Sulfate co-treated with Glycochenodeoxycholic Acid co-treated with Deoxycholic Acid co-treated with Chenodeoxycholic Acid co-treated with Glycodeoxycholic Acid co-treated with Glycocholic Acid] results in decreased expression of CAT mRNA (PMID 32152650)
- [Cyclosporine co-treated with Glycochenodeoxycholic Acid co-treated with Deoxycholic Acid co-treated with Chenodeoxycholic Acid co-treated with Glycodeoxycholic Acid co-treated with Glycocholic Acid] results in decreased expression of CAT mRNA (PMID 32152650)
- [Glycochenodeoxycholic Acid co-treated with Deoxycholic Acid co-treated with Chenodeoxycholic Acid co-treated with Glycodeoxycholic Acid co-treated with Glycocholic Acid co-treated with 6-hydroxy-5-((p- sulfophenyl)azo)-2-naphthalenesulfonic acid disodium salt] results in decreased expression of CAT mRNA (PMID 33819548)
- [Glycochenodeoxycholic Acid co-treated with Deoxycholic Acid co-treated with Chenodeoxycholic Acid co-treated with Glycodeoxycholic Acid co-treated with Glycocholic Acid co-treated with Acetaminophen] results in decreased expression of CAT mRNA (PMID 33819548)
- [Glycochenodeoxycholic Acid co-treated with Deoxycholic Acid co-treated with Chenodeoxycholic Acid co-treated with Glycodeoxycholic Acid co-treated with Glycocholic Acid co-treated with Tartrazine] results in decreased expression of CAT mRNA (PMID 33819548)
- [Glycochenodeoxycholic Acid co-treated with Deoxycholic Acid co-treated with Chenodeoxycholic Acid co-treated with Glycodeoxycholic Acid co-treated with Glycocholic Acid co-treated with Triclosan] results in decreased expression of CAT mRNA (PMID 33819548)
- [nefazodone co-treated with Glycochenodeoxycholic Acid co-treated with Deoxycholic Acid co-treated with Chenodeoxycholic Acid co-treated with Glycodeoxycholic Acid co-treated with Glycocholic Acid] results in decreased expression of CAT mRNA (PMID 32152650)
- [Cyclosporine co-treated with Glycochenodeoxycholic Acid co-treated with Deoxycholic Acid co-treated with Chenodeoxycholic Acid co-treated with Glycodeoxycholic Acid co-treated with Glycocholic Acid] results in decreased expression of CBR1 mRNA (PMID 32152650)
- [nefazodone co-treated with Glycochenodeoxycholic Acid co-treated with Deoxycholic Acid co-treated with Chenodeoxycholic Acid co-treated with Glycodeoxycholic Acid co-treated with Glycocholic Acid] results in decreased expression of CBR1 mRNA (PMID 32152650)
- [Acetaminophen co-treated with Glycochenodeoxycholic Acid co-treated with Deoxycholic Acid co-treated with Chenodeoxycholic Acid co-treated with Glycodeoxycholic Acid co-treated with Glycocholic Acid] results in increased expression of CCDC85B mRNA (PMID 34589561)
- [Tartrazine co-treated with Glycochenodeoxycholic Acid co-treated with Deoxycholic Acid co-treated with Chenodeoxycholic Acid co-treated with Glycodeoxycholic Acid co-treated with Glycocholic Acid] results in increased expression of CCL2 mRNA (PMID 34589561)
- Bezafibrate inhibits the reaction [Chenodeoxycholic Acid results in increased expression of CCL5 mRNA] (PMID 12126966)
- Bezafibrate inhibits the reaction [Chenodeoxycholic Acid results in increased expression of CCL5 protein] (PMID 12126966)
- Fenofibrate inhibits the reaction [Chenodeoxycholic Acid results in increased expression of CCL5 mRNA] (PMID 12126966)
- Fenofibrate inhibits the reaction [Chenodeoxycholic Acid results in increased expression of CCL5 protein] (PMID 12126966)
- [Cyclosporine co-treated with Glycochenodeoxycholic Acid co-treated with Deoxycholic Acid co-treated with Chenodeoxycholic Acid co-treated with Glycodeoxycholic Acid co-treated with Glycocholic Acid] results in increased expression of CCR2 mRNA (PMID 32152650)
- [nefazodone co-treated with Glycochenodeoxycholic Acid co-treated with Deoxycholic Acid co-treated with Chenodeoxycholic Acid co-treated with Glycodeoxycholic Acid co-treated with Glycocholic Acid] results in increased expression of CCR2 mRNA (PMID 32152650)
- [6-hydroxy-5-((p- sulfophenyl)azo)-2-naphthalenesulfonic acid disodium salt co-treated with Glycochenodeoxycholic Acid co-treated with Deoxycholic Acid co-treated with Chenodeoxycholic Acid co-treated with Glycodeoxycholic Acid co-treated with Glycocholic Acid] results in decreased expression of CDK1 mRNA (PMID 34589561)
- [6-hydroxy-5-((p- sulfophenyl)azo)-2-naphthalenesulfonic acid disodium salt co-treated with Glycochenodeoxycholic Acid co-treated with Deoxycholic Acid co-treated with Chenodeoxycholic Acid co-treated with Glycodeoxycholic Acid co-treated with Glycocholic Acid] results in decreased expression of CEP55 mRNA (PMID 34589561)
- [Glycochenodeoxycholic Acid co-treated with Deoxycholic Acid co-treated with Chenodeoxycholic Acid co-treated with Glycodeoxycholic Acid co-treated with Glycocholic Acid] results in decreased expression of CFHR3 mRNA (PMID 34589561)
- [6-hydroxy-5-((p- sulfophenyl)azo)-2-naphthalenesulfonic acid disodium salt co-treated with Glycochenodeoxycholic Acid co-treated with Deoxycholic Acid co-treated with Chenodeoxycholic Acid co-treated with Glycodeoxycholic Acid co-treated with Glycocholic Acid] results in decreased expression of CFHR4 mRNA (PMID 34589561)
- [Glycochenodeoxycholic Acid co-treated with Deoxycholic Acid co-treated with Chenodeoxycholic Acid co-treated with Glycodeoxycholic Acid co-treated with Glycocholic Acid] results in decreased expression of CFHR4 mRNA (PMID 34589561)
- [Tartrazine co-treated with Glycochenodeoxycholic Acid co-treated with Deoxycholic Acid co-treated with Chenodeoxycholic Acid co-treated with Glycodeoxycholic Acid co-treated with Glycocholic Acid] results in decreased expression of CFHR4 mRNA (PMID 34589561)
- [Triclosan co-treated with Glycochenodeoxycholic Acid co-treated with Deoxycholic Acid co-treated with Chenodeoxycholic Acid co-treated with Glycodeoxycholic Acid co-treated with Glycocholic Acid] results in decreased expression of CFHR4 mRNA (PMID 34589561)
- [Glycochenodeoxycholic Acid co-treated with Deoxycholic Acid co-treated with Chenodeoxycholic Acid co-treated with Glycodeoxycholic Acid co-treated with Glycocholic Acid co-treated with 6-hydroxy-5-((p- sulfophenyl)azo)-2-naphthalenesulfonic acid disodium salt] results in decreased expression of CHI3L1 mRNA (PMID 33819548)
- [Glycochenodeoxycholic Acid co-treated with Deoxycholic Acid co-treated with Chenodeoxycholic Acid co-treated with Glycodeoxycholic Acid co-treated with Glycocholic Acid co-treated with Acetaminophen] results in increased expression of CHI3L1 mRNA (PMID 33819548)
- [Glycochenodeoxycholic Acid co-treated with Deoxycholic Acid co-treated with Chenodeoxycholic Acid co-treated with Glycodeoxycholic Acid co-treated with Glycocholic Acid co-treated with Atazanavir Sulfate] results in decreased expression of CHI3L1 mRNA (PMID 33819548)
- [Glycochenodeoxycholic Acid co-treated with Deoxycholic Acid co-treated with Chenodeoxycholic Acid co-treated with Glycodeoxycholic Acid co-treated with Glycocholic Acid co-treated with Cyclosporine] results in decreased expression of CHI3L1 mRNA (PMID 33819548)
- [Glycochenodeoxycholic Acid co-treated with Deoxycholic Acid co-treated with Chenodeoxycholic Acid co-treated with Glycodeoxycholic Acid co-treated with Glycocholic Acid co-treated with nefazodone] results in decreased expression of CHI3L1 mRNA (PMID 33819548)
- [Triclosan co-treated with Glycochenodeoxycholic Acid co-treated with Deoxycholic Acid co-treated with Chenodeoxycholic Acid co-treated with Glycodeoxycholic Acid co-treated with Glycocholic Acid] results in increased expression of CMPK2 mRNA (PMID 34589561)
- [6-hydroxy-5-((p- sulfophenyl)azo)-2-naphthalenesulfonic acid disodium salt co-treated with Glycochenodeoxycholic Acid co-treated with Deoxycholic Acid co-treated with Chenodeoxycholic Acid co-treated with Glycodeoxycholic Acid co-treated with Glycocholic Acid] results in decreased expression of COL3A1 mRNA (PMID 34589561)
- [Chenodeoxycholic Acid co-treated with Tretinoin] results in decreased expression of CORO1A mRNA (PMID 16040207)
- [6-hydroxy-5-((p- sulfophenyl)azo)-2-naphthalenesulfonic acid disodium salt co-treated with Glycochenodeoxycholic Acid co-treated with Deoxycholic Acid co-treated with Chenodeoxycholic Acid co-treated with Glycodeoxycholic Acid co-treated with Glycocholic Acid] results in decreased expression of CPS1 mRNA (PMID 34589561)
- [Glycochenodeoxycholic Acid co-treated with Deoxycholic Acid co-treated with Chenodeoxycholic Acid co-treated with Glycodeoxycholic Acid co-treated with Glycocholic Acid] results in decreased expression of CPS1 mRNA (PMID 34589561)
- [Tartrazine co-treated with Glycochenodeoxycholic Acid co-treated with Deoxycholic Acid co-treated with Chenodeoxycholic Acid co-treated with Glycodeoxycholic Acid co-treated with Glycocholic Acid] results in decreased expression of CPS1 mRNA (PMID 34589561)
- [Triclosan co-treated with Glycochenodeoxycholic Acid co-treated with Deoxycholic Acid co-treated with Chenodeoxycholic Acid co-treated with Glycodeoxycholic Acid co-treated with Glycocholic Acid] results in decreased expression of CPS1 mRNA (PMID 34589561)
- [6-hydroxy-5-((p- sulfophenyl)azo)-2-naphthalenesulfonic acid disodium salt co-treated with Glycochenodeoxycholic Acid co-treated with Deoxycholic Acid co-treated with Chenodeoxycholic Acid co-treated with Glycodeoxycholic Acid co-treated with Glycocholic Acid] results in decreased expression of CRP mRNA (PMID 34589561)
- [Glycochenodeoxycholic Acid co-treated with Deoxycholic Acid co-treated with Chenodeoxycholic Acid co-treated with Glycodeoxycholic Acid co-treated with Glycocholic Acid] results in decreased expression of CRP mRNA (PMID 34589561)
- [Atazanavir Sulfate co-treated with Glycochenodeoxycholic Acid co-treated with Deoxycholic Acid co-treated with Chenodeoxycholic Acid co-treated with Glycodeoxycholic Acid co-treated with Glycocholic Acid] results in increased expression of CSF1 mRNA (PMID 32152650)
- [Cyclosporine co-treated with Glycochenodeoxycholic Acid co-treated with Deoxycholic Acid co-treated with Chenodeoxycholic Acid co-treated with Glycodeoxycholic Acid co-treated with Glycocholic Acid] results in increased expression of CSF1 mRNA (PMID 32152650)
- [Glycochenodeoxycholic Acid co-treated with Deoxycholic Acid co-treated with Chenodeoxycholic Acid co-treated with Glycodeoxycholic Acid co-treated with Glycocholic Acid co-treated with Acetaminophen] results in increased expression of CSF1 mRNA (PMID 33819548)
- [Glycochenodeoxycholic Acid co-treated with Deoxycholic Acid co-treated with Chenodeoxycholic Acid co-treated with Glycodeoxycholic Acid co-treated with Glycocholic Acid co-treated with Tartrazine] results in increased expression of CSF1 mRNA (PMID 33819548)
- [nefazodone co-treated with Glycochenodeoxycholic Acid co-treated with Deoxycholic Acid co-treated with Chenodeoxycholic Acid co-treated with Glycodeoxycholic Acid co-treated with Glycocholic Acid] results in increased expression of CSF1 mRNA (PMID 32152650)
- [Glycochenodeoxycholic Acid co-treated with Deoxycholic Acid co-treated with Chenodeoxycholic Acid co-treated with Glycodeoxycholic Acid co-treated with Glycocholic Acid co-treated with Acetaminophen] results in decreased expression of CTNNB1 mRNA (PMID 33819548)
- [Glycochenodeoxycholic Acid co-treated with Deoxycholic Acid co-treated with Chenodeoxycholic Acid co-treated with Glycodeoxycholic Acid co-treated with Glycocholic Acid co-treated with Atazanavir Sulfate] results in decreased expression of CTNNB1 mRNA (PMID 33819548)
- [Glycochenodeoxycholic Acid co-treated with Deoxycholic Acid co-treated with Chenodeoxycholic Acid co-treated with Glycodeoxycholic Acid co-treated with Glycocholic Acid co-treated with 6-hydroxy-5-((p- sulfophenyl)azo)-2-naphthalenesulfonic acid disodium salt] results in increased expression of CTTN mRNA (PMID 33819548)
- [Glycochenodeoxycholic Acid co-treated with Deoxycholic Acid co-treated with Chenodeoxycholic Acid co-treated with Glycodeoxycholic Acid co-treated with Glycocholic Acid co-treated with Acetaminophen] results in decreased expression of CTTN mRNA (PMID 33819548)
- [Glycochenodeoxycholic Acid co-treated with Deoxycholic Acid co-treated with Chenodeoxycholic Acid co-treated with Glycodeoxycholic Acid co-treated with Glycocholic Acid co-treated with Atazanavir Sulfate] results in increased expression of CTTN mRNA (PMID 33819548)
- [Glycochenodeoxycholic Acid co-treated with Deoxycholic Acid co-treated with Chenodeoxycholic Acid co-treated with Glycodeoxycholic Acid co-treated with Glycocholic Acid co-treated with Cyclosporine] results in increased expression of CTTN mRNA (PMID 33819548)
- [Glycochenodeoxycholic Acid co-treated with Deoxycholic Acid co-treated with Chenodeoxycholic Acid co-treated with Glycodeoxycholic Acid co-treated with Glycocholic Acid co-treated with nefazodone] results in increased expression of CTTN mRNA (PMID 33819548)
- [Glycochenodeoxycholic Acid co-treated with Deoxycholic Acid co-treated with Chenodeoxycholic Acid co-treated with Glycodeoxycholic Acid co-treated with Glycocholic Acid] results in increased expression of CXCL11 mRNA (PMID 34589561)
- [Triclosan co-treated with Glycochenodeoxycholic Acid co-treated with Deoxycholic Acid co-treated with Chenodeoxycholic Acid co-treated with Glycodeoxycholic Acid co-treated with Glycocholic Acid] results in increased expression of CXCL11 mRNA (PMID 34589561)
- [6-hydroxy-5-((p- sulfophenyl)azo)-2-naphthalenesulfonic acid disodium salt co-treated with Glycochenodeoxycholic Acid co-treated with Deoxycholic Acid co-treated with Chenodeoxycholic Acid co-treated with Glycodeoxycholic Acid co-treated with Glycocholic Acid] results in decreased expression of CXCL13 mRNA (PMID 34589561)
- [Acetaminophen co-treated with Glycochenodeoxycholic Acid co-treated with Deoxycholic Acid co-treated with Chenodeoxycholic Acid co-treated with Glycodeoxycholic Acid co-treated with Glycocholic Acid] results in decreased expression of CXCL13 mRNA (PMID 34589561)
- [Glycochenodeoxycholic Acid co-treated with Deoxycholic Acid co-treated with Chenodeoxycholic Acid co-treated with Glycodeoxycholic Acid co-treated with Glycocholic Acid co-treated with 6-hydroxy-5-((p- sulfophenyl)azo)-2-naphthalenesulfonic acid disodium salt] results in decreased expression of CXCL8 mRNA (PMID 33819548)
- [Glycochenodeoxycholic Acid co-treated with Deoxycholic Acid co-treated with Chenodeoxycholic Acid co-treated with Glycodeoxycholic Acid co-treated with Glycocholic Acid co-treated with Atazanavir Sulfate] results in increased expression of CXCL8 mRNA (PMID 33819548)
- [Glycochenodeoxycholic Acid co-treated with Deoxycholic Acid co-treated with Chenodeoxycholic Acid co-treated with Glycodeoxycholic Acid co-treated with Glycocholic Acid co-treated with Tartrazine] results in increased expression of CXCL8 mRNA (PMID 33819548)
- [Tartrazine co-treated with Glycochenodeoxycholic Acid co-treated with Deoxycholic Acid co-treated with Chenodeoxycholic Acid co-treated with Glycodeoxycholic Acid co-treated with Glycocholic Acid] results in increased expression of CXCL8 mRNA (PMID 34589561)
- [Atazanavir Sulfate co-treated with Glycochenodeoxycholic Acid co-treated with Deoxycholic Acid co-treated with Chenodeoxycholic Acid co-treated with Glycodeoxycholic Acid co-treated with Glycocholic Acid] results in increased expression of CYLD mRNA (PMID 32152650)
- [Cyclosporine co-treated with Glycochenodeoxycholic Acid co-treated with Deoxycholic Acid co-treated with Chenodeoxycholic Acid co-treated with Glycodeoxycholic Acid co-treated with Glycocholic Acid] results in increased expression of CYLD mRNA (PMID 32152650)
- [Glycochenodeoxycholic Acid co-treated with Deoxycholic Acid co-treated with Chenodeoxycholic Acid co-treated with Glycodeoxycholic Acid co-treated with Glycocholic Acid] results in increased expression of CYLD mRNA (PMID 32152650)
- [nefazodone co-treated with Glycochenodeoxycholic Acid co-treated with Deoxycholic Acid co-treated with Chenodeoxycholic Acid co-treated with Glycodeoxycholic Acid co-treated with Glycocholic Acid] results in increased expression of CYLD mRNA (PMID 32152650)
- [6-hydroxy-5-((p- sulfophenyl)azo)-2-naphthalenesulfonic acid disodium salt co-treated with Glycochenodeoxycholic Acid co-treated with Deoxycholic Acid co-treated with Chenodeoxycholic Acid co-treated with Glycodeoxycholic Acid co-treated with Glycocholic Acid] results in increased expression of CYP1A1 mRNA (PMID 34589561)
- [Glycochenodeoxycholic Acid co-treated with Deoxycholic Acid co-treated with Chenodeoxycholic Acid co-treated with Glycodeoxycholic Acid co-treated with Glycocholic Acid co-treated with 6-hydroxy-5-((p- sulfophenyl)azo)-2-naphthalenesulfonic acid disodium salt] results in increased expression of CYP1A1 mRNA (PMID 33819548)
- [Glycochenodeoxycholic Acid co-treated with Deoxycholic Acid co-treated with Chenodeoxycholic Acid co-treated with Glycodeoxycholic Acid co-treated with Glycocholic Acid co-treated with Acetaminophen] results in increased expression of CYP1A1 mRNA (PMID 33819548)
- [Glycochenodeoxycholic Acid co-treated with Deoxycholic Acid co-treated with Chenodeoxycholic Acid co-treated with Glycodeoxycholic Acid co-treated with Glycocholic Acid] results in decreased expression of CYP1A1 mRNA (PMID 33819548)
- [6-hydroxy-5-((p- sulfophenyl)azo)-2-naphthalenesulfonic acid disodium salt co-treated with Glycochenodeoxycholic Acid co-treated with Deoxycholic Acid co-treated with Chenodeoxycholic Acid co-treated with Glycodeoxycholic Acid co-treated with Glycocholic Acid] results in increased expression of CYP1A2 mRNA (PMID 34589561)
- [Glycochenodeoxycholic Acid co-treated with Deoxycholic Acid co-treated with Chenodeoxycholic Acid co-treated with Glycodeoxycholic Acid co-treated with Glycocholic Acid co-treated with 6-hydroxy-5-((p- sulfophenyl)azo)-2-naphthalenesulfonic acid disodium salt] results in increased expression of CYP1A2 mRNA (PMID 33819548)
- [Glycochenodeoxycholic Acid co-treated with Deoxycholic Acid co-treated with Chenodeoxycholic Acid co-treated with Glycodeoxycholic Acid co-treated with Glycocholic Acid co-treated with Atazanavir Sulfate] results in decreased expression of CYP1A2 mRNA (PMID 33819548)
- [Glycochenodeoxycholic Acid co-treated with Deoxycholic Acid co-treated with Chenodeoxycholic Acid co-treated with Glycodeoxycholic Acid co-treated with Glycocholic Acid co-treated with Cyclosporine] results in decreased expression of CYP1A2 mRNA (PMID 33819548)
- [Glycochenodeoxycholic Acid co-treated with Deoxycholic Acid co-treated with Chenodeoxycholic Acid co-treated with Glycodeoxycholic Acid co-treated with Glycocholic Acid co-treated with nefazodone] results in decreased expression of CYP1A2 mRNA (PMID 33819548)
- [Glycochenodeoxycholic Acid co-treated with Deoxycholic Acid co-treated with Chenodeoxycholic Acid co-treated with Glycodeoxycholic Acid co-treated with Glycocholic Acid co-treated with 6-hydroxy-5-((p- sulfophenyl)azo)-2-naphthalenesulfonic acid disodium salt] results in decreased expression of CYP27A1 mRNA (PMID 33819548)
- [Glycochenodeoxycholic Acid co-treated with Deoxycholic Acid co-treated with Chenodeoxycholic Acid co-treated with Glycodeoxycholic Acid co-treated with Glycocholic Acid co-treated with Acetaminophen] results in decreased expression of CYP27A1 mRNA (PMID 33819548)
- [Glycochenodeoxycholic Acid co-treated with Deoxycholic Acid co-treated with Chenodeoxycholic Acid co-treated with Glycodeoxycholic Acid co-treated with Glycocholic Acid co-treated with Atazanavir Sulfate] results in decreased expression of CYP27A1 mRNA (PMID 33819548)
- [Glycochenodeoxycholic Acid co-treated with Deoxycholic Acid co-treated with Chenodeoxycholic Acid co-treated with Glycodeoxycholic Acid co-treated with Glycocholic Acid co-treated with Cyclosporine] results in decreased expression of CYP27A1 mRNA (PMID 33819548)
- [Glycochenodeoxycholic Acid co-treated with Deoxycholic Acid co-treated with Chenodeoxycholic Acid co-treated with Glycodeoxycholic Acid co-treated with Glycocholic Acid co-treated with nefazodone] results in decreased expression of CYP27A1 mRNA (PMID 33819548)
- [Glycochenodeoxycholic Acid co-treated with Deoxycholic Acid co-treated with Chenodeoxycholic Acid co-treated with Glycodeoxycholic Acid co-treated with Glycocholic Acid co-treated with 6-hydroxy-5-((p- sulfophenyl)azo)-2-naphthalenesulfonic acid disodium salt] results in decreased expression of CYP2A6 mRNA (PMID 33819548)
- [Glycochenodeoxycholic Acid co-treated with Deoxycholic Acid co-treated with Chenodeoxycholic Acid co-treated with Glycodeoxycholic Acid co-treated with Glycocholic Acid co-treated with Acetaminophen] results in decreased expression of CYP2A6 mRNA (PMID 33819548)
- [Glycochenodeoxycholic Acid co-treated with Deoxycholic Acid co-treated with Chenodeoxycholic Acid co-treated with Glycodeoxycholic Acid co-treated with Glycocholic Acid co-treated with Atazanavir Sulfate] results in decreased expression of CYP2A6 mRNA (PMID 33819548)
- [Glycochenodeoxycholic Acid co-treated with Deoxycholic Acid co-treated with Chenodeoxycholic Acid co-treated with Glycodeoxycholic Acid co-treated with Glycocholic Acid co-treated with Cyclosporine] results in decreased expression of CYP2A6 mRNA (PMID 33819548)
- [Glycochenodeoxycholic Acid co-treated with Deoxycholic Acid co-treated with Chenodeoxycholic Acid co-treated with Glycodeoxycholic Acid co-treated with Glycocholic Acid co-treated with nefazodone] results in decreased expression of CYP2A6 mRNA (PMID 33819548)
- [Glycochenodeoxycholic Acid co-treated with Deoxycholic Acid co-treated with Chenodeoxycholic Acid co-treated with Glycodeoxycholic Acid co-treated with Glycocholic Acid co-treated with Tartrazine] results in decreased expression of CYP2A6 mRNA (PMID 33819548)
- [Glycochenodeoxycholic Acid co-treated with Deoxycholic Acid co-treated with Chenodeoxycholic Acid co-treated with Glycodeoxycholic Acid co-treated with Glycocholic Acid] results in decreased expression of CYP2A6 mRNA (PMID 33819548)
- [Atazanavir Sulfate co-treated with Glycochenodeoxycholic Acid co-treated with Deoxycholic Acid co-treated with Chenodeoxycholic Acid co-treated with Glycodeoxycholic Acid co-treated with Glycocholic Acid] results in decreased expression of CYP2B6 mRNA (PMID 32152650)
- [Cyclosporine co-treated with Glycochenodeoxycholic Acid co-treated with Deoxycholic Acid co-treated with Chenodeoxycholic Acid co-treated with Glycodeoxycholic Acid co-treated with Glycocholic Acid] results in decreased expression of CYP2B6 mRNA (PMID 32152650)
- [Glycochenodeoxycholic Acid co-treated with Chenodeoxycholic Acid co-treated with Deoxycholic Acid co-treated with Glycodeoxycholic Acid co-treated with Glycocholic Acid] results in decreased expression of CYP2B6 mRNA (PMID 32152650)
- [Glycochenodeoxycholic Acid co-treated with Deoxycholic Acid co-treated with Chenodeoxycholic Acid co-treated with Glycodeoxycholic Acid co-treated with Glycocholic Acid co-treated with Acetaminophen] results in decreased expression of CYP2B6 mRNA (PMID 33819548)
- [Glycochenodeoxycholic Acid co-treated with Deoxycholic Acid co-treated with Chenodeoxycholic Acid co-treated with Glycodeoxycholic Acid co-treated with Glycocholic Acid co-treated with Tartrazine] results in decreased expression of CYP2B6 mRNA (PMID 33819548)
- [Glycochenodeoxycholic Acid co-treated with Deoxycholic Acid co-treated with Chenodeoxycholic Acid co-treated with Glycodeoxycholic Acid co-treated with Glycocholic Acid co-treated with Triclosan] results in decreased expression of CYP2B6 mRNA (PMID 33819548)
- [Glycochenodeoxycholic Acid co-treated with Deoxycholic Acid co-treated with Chenodeoxycholic Acid co-treated with Glycodeoxycholic Acid co-treated with Glycocholic Acid] results in decreased expression of CYP2B6 mRNA (PMID 33819548)
- [nefazodone co-treated with Glycochenodeoxycholic Acid co-treated with Deoxycholic Acid co-treated with Chenodeoxycholic Acid co-treated with Glycodeoxycholic Acid co-treated with Glycocholic Acid] results in decreased expression of CYP2B6 mRNA (PMID 32152650)
- [Glycochenodeoxycholic Acid co-treated with Deoxycholic Acid co-treated with Chenodeoxycholic Acid co-treated with Glycodeoxycholic Acid co-treated with Glycocholic Acid co-treated with Acetaminophen] results in decreased expression of CYP2C18 mRNA (PMID 33819548)
- [Glycochenodeoxycholic Acid co-treated with Deoxycholic Acid co-treated with Chenodeoxycholic Acid co-treated with Glycodeoxycholic Acid co-treated with Glycocholic Acid co-treated with Atazanavir Sulfate] results in decreased expression of CYP2C18 mRNA (PMID 33819548)
- [Glycochenodeoxycholic Acid co-treated with Deoxycholic Acid co-treated with Chenodeoxycholic Acid co-treated with Glycodeoxycholic Acid co-treated with Glycocholic Acid co-treated with Cyclosporine] results in decreased expression of CYP2C18 mRNA (PMID 33819548)
- [Glycochenodeoxycholic Acid co-treated with Deoxycholic Acid co-treated with Chenodeoxycholic Acid co-treated with Glycodeoxycholic Acid co-treated with Glycocholic Acid co-treated with nefazodone] results in decreased expression of CYP2C18 mRNA (PMID 33819548)
- [Glycochenodeoxycholic Acid co-treated with Deoxycholic Acid co-treated with Chenodeoxycholic Acid co-treated with Glycodeoxycholic Acid co-treated with Glycocholic Acid co-treated with Tartrazine] results in decreased expression of CYP2C18 mRNA (PMID 33819548)
- [Glycochenodeoxycholic Acid co-treated with Deoxycholic Acid co-treated with Chenodeoxycholic Acid co-treated with Glycodeoxycholic Acid co-treated with Glycocholic Acid co-treated with 6-hydroxy-5-((p- sulfophenyl)azo)-2-naphthalenesulfonic acid disodium salt] results in decreased expression of CYP2C19 mRNA (PMID 33819548)
- [Glycochenodeoxycholic Acid co-treated with Deoxycholic Acid co-treated with Chenodeoxycholic Acid co-treated with Glycodeoxycholic Acid co-treated with Glycocholic Acid co-treated with Acetaminophen] results in decreased expression of CYP2C19 mRNA (PMID 33819548)
- [Glycochenodeoxycholic Acid co-treated with Deoxycholic Acid co-treated with Chenodeoxycholic Acid co-treated with Glycodeoxycholic Acid co-treated with Glycocholic Acid co-treated with Atazanavir Sulfate] results in decreased expression of CYP2C19 mRNA (PMID 33819548)
- [Glycochenodeoxycholic Acid co-treated with Deoxycholic Acid co-treated with Chenodeoxycholic Acid co-treated with Glycodeoxycholic Acid co-treated with Glycocholic Acid co-treated with Cyclosporine] results in decreased expression of CYP2C19 mRNA (PMID 33819548)
